Text mining of the figure suggests these Homo sapiens genes: CRP, CFH, C2, CS

Caption: Proposed model for complement dysregulation in SARS-CoV-2 infection. Early in infection, the SARS-CoV-2 spike protein binds heparan sulfate on the endothelial cell surface and interferes with the inhibitory function of complement factor H (CFH), leading to alternative pathway of complement dysregulation. Suppression of CFH binding results in increased cleavage of factor B by factor D and generation of Bb. Factor Bb binds to C3b to form the alternative pathway C3 convertase (C3bBb), leading to the cleavage of C3 and generation of the C5 convertase (C4b2a3b or C3bBb3b). The C5 convertase cleaves C5 to generate C5a and C5b, which complexes with C6-9 to form the membrane attack complex (C5b-9). C3a and C5a are anaphylatoxins that recruit inflammatory cells and upregulate the expression of acute phase proteins, such as C-reactive protein. Complement amplification from the classical and lectin pathways follows subsequent tissue damage, secondary infections and thromboses. Formation of antibody-antigen complexes can activate the classical complement pathway by binding to the C1 complex and cleaving C4 and C2 to form the classical C3 convertase (C4b2a). In the lectin pathway, MBL-MASP binds to carbohydrates on the surface of microbes and mediates the cleavage of C2 and C4, to generate the C3 convertase (C4b2a). Preconditions that enhance inflammation (e.g., obesity, diabetes, and vascular disease) or contribute to complement activation (e.g., third-trimester pregnancy) or dysregulation (age-related macular degeneration and other germline complement mutations) may contribute to a severe phenotype through upregulation of these pathways. HS: heparan sulfate; MBL-MASP: mannose-binding protein-mannose-binding lectin serine protease; CRP: C-reactive protein.
Paper: Complement dysregulation is associated with severe COVID-19 illness. Jia Yu, et al. Haematologica. 2022 May 1;107(5):1095-1105. PMC9052917, F7
Pathway figure: Complement dysregulation is associated with severe COVID-19 illness
